# secretory-pathway (part 1 of 2)
Organism: Homo sapiens
Source: ComPPI, location

Members (6326):
- 2, A0A024R0T9, A0A075B749, A0A087WSW7, A0A087WTT2, A0A087WTY1, A0A087WU53, A0A087WVF5, A0A087WVP7, A0A087WVY3, A0A087WVZ6, A0A087WWM0, A0A087WYS5, A0A087WZY5, A0A087X0N0, A0A087X0T5, A0A087X0W9, A0A087X1E4, A0A087X1S6, A0A087X1U5, A0A087X1X9, A0A087X296, A0A087X2A7, A0A096LP62, A0A096LP69, A0A0A0MQU4, A0A0A0MQU6, A0A0A0MQV3, A0A0A0MQW6, A0A0A0MQX2, A0A0A0MQY9, A0A0A0MQZ0, A0A0A0MR90, A0A0A0MR93, A0A0A0MR94, A0A0A0MRA3, A0A0A0MRC1, A0A0A0MRC4, A0A0A0MRG2, A0A0A0MRI2, A0A0A0MRN4, A0A0A0MRV2, A0A0A0MRY0, A0A0A0MS45, A0A0A0MSA0, A0A0A0MSK4, A0A0A0MSS8, A0A0A0MTC7, A0A0A0MTI6, A0A0A0MTJ2
- A0A0A0MTJ9, A0A0A0MTR5, A0A0A0MTS5, A0A0A0MTU0, A0A0A6YYF2, A0A0B4J1R0, A0A0B4J1S8, A0A0B4J1V9, A0A0B4J233, A0A0C4DFM4, A0A0C4DFQ5, A0A0C4DFS1, A0A0C4DFS6, A0A0C4DFU7, A0A0C4DFW9, A0A0C4DFY7, A0A0C4DFZ2, A0A0C4DG07, A0A0C4DGJ5, A0A0C4DGQ6, A0A0C4DGU3, A0A0C4DGU8, A0A0C4DH16, A0A0R4J2E6, A0A0U1RR07, A0A1B0GTF3, A0A1B0GTX1, A0A1B0GV70, A0A1B0GVW8, A0A1C7CYY6, A0A1W2PQ47, A0A1W2PQE0, A0A1W2PQM3, A0A1W2PR02, A0A1W2PRL0, A0A1X7SBR1, A0A286YF65, A0A2R8Y4K2, A0A2R8Y5J3, A0A2R8Y5N3, A0A2R8Y622, A0A2R8Y651, A0A2R8Y6F3, A0A2R8Y6H3, A0A2R8Y700, A0A2R8Y760, A0A2R8Y7A1, A0A2R8Y7C5, A0A2R8Y7Z4, A0A2R8Y849
- A0A2R8Y891, A0A2R8YGQ3, A0A2R8YH84, A0AVP6, A0JLN5, A0M8W4, A0N0L5, A0N0N7, A0N0Q3, A0N0R1, A0N0X8, A0PJ49, A0PJA6, A1A515, A1BG, A1CF, A1L306, A1L484, A1YLA1, A1YLA2, A2A2V4, A2A3R5, A2A3U5, A2M, A2ML1, A2RRP8, A2RUF7, A2TJK5, A3KPE2, A4D0Y8, A4D0Z4, A4D125, A4D158, A4D1B8, A4D1M2, A4D1M3, A4D1W7, A4D273, A4D2J0, A4D2P0, A4FU71, A4GALT, A4GNT, A4PIV7, A4QPG6, A4UAE9, A5D8T4, A5D8U1, A5D903, A5HJR3
- A6NFI1, A6NGW1, A6NHV6, A6NKE1, A6NKM8, A6NNA4, A6XMV9, A8DPD7, A8K0R3, A8K878, A8MRA7, A8MT72, A8MU33, A8MUD9, A8MWQ5, A8MXH5, AADAC, AAK1, AAMDC, ABCA1, ABCA10, ABCA12, ABCA13, ABCA2, ABCA3, ABCA4, ABCA5, ABCA6, ABCA7, ABCA9, ABCB1, ABCB11, ABCB4, ABCB6, ABCB9, ABCC1, ABCC10, ABCC11, ABCC12, ABCC2, ABCC3, ABCC4, ABCC5, ABCC8, ABCD1, ABCG1, ABCG2, ABHD14A, ABHD15, ABHD17A
- ABHD8, ABI1, ABLIM1, ABO, ABTB3, ACACA, ACACB, ACAN, ACAP1, ACAP2, ACAP3, ACBD3, ACCS, ACE, ACE2, ACER1, ACER3, ACHE, ACKR3, ACO1, ACP1, ACP3, ACP6, ACP7, ACR, ACRBP, ACSL1, ACSL3, ACSL4, ACSL5, ACTL7A, ACTR3C, ACVR1C, ACYP2, ADAM10, ADAM12, ADAM23, ADAM8, ADAM9, ADAMTS10, ADAMTS12, ADAMTS13, ADAMTS17, ADAMTS18, ADAMTS2, ADAMTS3, ADAMTS4, ADAMTS5, ADAMTS6, ADAMTS7
- ADAMTS9, ADAMTSL1, ADAMTSL2, ADAMTSL3, ADAMTSL4, ADAMTSL5, ADAT2, ADCY3, ADCY6, ADCY7, ADCYAP1, ADD2, ADGRE5, ADGRF5, ADI1, ADIPOQ, ADIRF, ADM, ADPGK, ADRB1, ADRB2, AEBP1, AFAP1, AFG1L, AFM, AFP, AFTPH, AGA, AGAP11, AGER, AGGF1, AGL, AGMO, AGPAT1, AGPAT2, AGPAT3, AGPAT4, AGR2, AGR3, AGRN, AGRP, AGT, AGTRAP, AHNAK2, AHSA1, AHSA2P, AHSG, AIFM3, AIG1, AJUBA
- AKAP6, AKAP9, AKR1C1, AKR1C2, AKR1C3, AKR1C4, AKR1D1, AKR7A2, ALAS2, ALB, ALDH3A1, ALDH3A2, ALDH3B1, ALDH8A1, ALG1, ALG10, ALG10B, ALG11, ALG12, ALG13, ALG2, ALG3, ALG5, ALG6, ALG8, ALG9, ALKAL1, ALKAL2, ALKBH5, ALOX5AP, ALPG, ALS2, ALX1, AMACR, AMBN, AMBP, AMBRA1, AMD1, AMFR, AMH, AMIGO2, AMMECR1, AMN, AMOT, AMOTL1, AMPD1, AMTN, AMY1A, AMY1B, AMY1C
- AMY2A, AMY2B, ANAPC10, ANAPC11, ANAPC15, ANG, ANGEL1, ANGPT1, ANGPT2, ANGPT4, ANGPTL1, ANGPTL2, ANGPTL3, ANGPTL4, ANGPTL5, ANGPTL6, ANGPTL7, ANGPTL8, ANK1, ANK3, ANKDD1A, ANKFY1, ANKLE2, ANKMY2, ANKRD13C, ANKRD26, ANKRD27, ANKRD40, ANKRD45, ANKRD49, ANKS4B, ANO10, ANO5, ANO8, ANOS1, ANP32A, ANP32E, ANPEP, ANXA1, ANXA11, ANXA2, ANXA2R, ANXA3, ANXA6, ANXA7, ANXA8, AOAH, AOC2, AOC3, AP1AR
- AP1B1, AP1G1, AP1G2, AP1M1, AP1M2, AP1S1, AP1S2, AP1S3, AP2A1, AP2A2, AP2B1, AP2S1, AP3B1, AP3B2, AP3D1, AP3M1, AP3M2, AP3S1, AP3S2, AP4B1, AP4E1, AP4M1, AP4S1, AP5B1, AP5M1, AP5S1, APAF1, APBA1, APC2, APCS, APEX1, APH1A, APH1B, APLP1, APLP2, APMAP, APOA1, APOA2, APOA4, APOA5, APOB, APOC1, APOC2, APOC3, APOC4, APOD, APOE, APOF, APOH, APOL1
- APOL3, APOM, APOO, APP, APPBP2, APPL1, APPL2, ARAP1, ARB2A, ARCN1, AREG, ARF1, ARF3, ARF4, ARF5, ARF6, ARFGAP1, ARFGAP2, ARFGAP3, ARFGEF1, ARFGEF2, ARFIP1, ARFIP2, ARFRP1, ARHGAP1, ARHGAP21, ARHGAP32, ARHGAP33, ARHGAP44, ARHGAP5, ARHGEF10L, ARHGEF11, ARHGEF25, ARID5B, ARIH1, ARL1, ARL10, ARL11, ARL13A, ARL13B, ARL14, ARL15, ARL17A, ARL2, ARL3, ARL4C, ARL4D, ARL5A, ARL5B, ARL6
- ARL6IP1, ARL6IP5, ARL8A, ARL8B, ARLN, ARMC10, ARMCX3, ARPC2, ARRB1, ARRB2, ARRDC1, ARRDC2, ARRDC3, ARRDC4, ARSA, ARSB, ARSG, ARSI, ARSK, ARSL, ART1, ART3, ART4, ART5, ARTN, ARV1, ASAH1, ASAH2, ASAP2, ASB11, ASB13, ASB14, ASB7, ASCC3, ASGR2, ASH1L, ASIC1, ASIP, ASPH, ASPHD2, ASTE1, ASTL, ASTN1, ASTN2, ATAT1, ATF5, ATF6, ATF6B, ATG2A, ATG9A
- ATL1, ATL2, ATL3, ATP10A, ATP10D, ATP11A, ATP11B, ATP11C, ATP13A1, ATP13A2, ATP1A1, ATP1A3, ATP1B1, ATP1B2, ATP1B3, ATP2A1, ATP2A2, ATP2A3, ATP2B3, ATP2C1, ATP4B, ATP5PF, ATP6AP1, ATP6V0A1, ATP6V0A4, ATP6V0D1, ATP6V0D2, ATP6V1E1, ATP7A, ATP7B, ATP8A1, ATP8A2, ATP8B1, ATP8B2, ATP8B4, ATP9A, ATP9B, ATR, ATRN, ATXN2, ATXN3, AUP1, AVL9, AVP, AVPR2, AXDND1, AXIN1, AZGP1, AZIN2, AZU1
- B0QYI1, B0YJA4, B1AKB6, B1AKQ8, B1ALD3, B1ALF6, B1AM27, B1AMU0, B1AP13, B2M, B3GALNT1, B3GALNT2, B3GALT1, B3GALT2, B3GALT4, B3GALT5, B3GALT5-AS1, B3GALT6, B3GAT1, B3GAT3, B3GLCT, B3GNT2, B3GNT3, B3GNT4, B3GNT5, B3GNT7, B3GNT9, B3KN98, B3KPY8, B3KTD4, B3KVK2, B4DE15, B4DF87, B4DFN3, B4DGD7, B4DJV5, B4DK69, B4DRK2, B4DRP8, B4DSN5, B4DWG0, B4DXG3, B4DZ60, B4DZ85, B4DZG7, B4E0T2, B4E1G1, B4E1H8, B4E1Q4, B4E2Q0
- B4E372, B4GALNT1, B4GALNT2, B4GALNT3, B4GALNT4, B4GALT1, B4GALT2, B4GALT3, B4GALT4, B4GALT5, B4GALT6, B4GALT7, B4GAT1, B5MC98, B5MCN0, B5MCR8, B5ME60, B6ZDM2, B7WP89, B7Z1U7, B7Z2U2, B7Z4G6, B7Z589, B7Z964, B7ZLQ8, B7ZLR4, B8ZZB7, B8ZZS2, B9A071, B9D1, BAALC, BACE1, BACE2, BAGE4, BAIAP3, BANP, BAX, BBC3, BBS2, BCAN, BCAP29, BCAP31, BCHE, BCL2, BCL2L15, BCL2L2, BCL6, BCL9, BDH2, BDKRB1
- BDKRB2, BDNF, BDP1, BECN1, BECN2, BEND2, BEST1, BET1, BET1L, BFAR, BGLAP, BGN, BHLHA15, BICD1, BICD2, BIRC6, BIRC7, BLOC1S3, BLOC1S5, BLOC1S6, BLTP1, BLTP2, BLTP3B, BLZF1, BMI1, BMP1, BMP10, BMP15, BMP2, BMP3, BMP4, BMP5, BMP6, BMP7, BMP8B, BMPER, BNIP1, BNIP3, BNIP3L, BOK, BOLA1, BOLA3, BPHL, BPIFA1, BPIFA2, BPIFB1, BPIFB2, BPIFB3, BPNT2, BPY2
- BRCA2, BRI3, BRICD5, BRINP1, BRINP2, BRINP3, BROX, BRSK1, BRSK2, BSCL2, BSDC1, BSG, BSND, BST1, BST2, BTBD8, BTC, BTD, BTG4, BTLA, BTN2A1, BTRC, C11orf42, C16orf74, C16orf89, C17orf75, C18orf32, C19orf12, C19orf18, C1GALT1, C1GALT1C1, C1QA, C1QB, C1QC, C1QL1, C1QL3, C1QL4, C1QTNF1, C1QTNF2, C1QTNF3, C1QTNF4, C1QTNF6, C1QTNF7, C1QTNF8, C1QTNF9, C1QTNF9B, C1RL, C1S, C1orf74, C2
- C20orf173, C20orf96, C22orf39, C2CD2, C2CD2L, C2CD5, C2orf69, C2orf88, C3, C3orf36, C4A, C4B, C4BPB, C4orf33, C5, C5orf46, C6, C6orf120, C6orf132, C6orf15, C6orf89, C7, C8A, C8B, C8G, C8orf34, C9, C9IY40, C9IZY8, C9J2H1, C9J6P4, C9J7K9, C9J8P9, C9J8U2, C9J9P4, C9JBX5, C9JC32, C9JGI4, C9JKI3, C9JKR3, C9JMY0, C9JMY1, C9JNW5, C9JQY5, C9JR67, C9JXB8, C9orf163, C9orf72, CA10, CA11
- CA4, CA6, CABCOCO1, CABP1, CABP2, CABP4, CABYR, CACNA1A, CACNA1B, CACNA1C, CACNA1D, CACNA1E, CACNA1F, CACNA1G, CACNA1H, CACNA1I, CACNA1S, CACNA2D2, CACNB3, CACNG1, CACNG2, CACNG3, CACNG4, CACNG5, CACNG7, CAGE1, CALCA, CALCB, CALCRL, CALHM4, CALHM5, CALN1, CALR, CALR3, CALU, CALY, CAMK1G, CAMLG, CAMP, CAMSAP2, CAND1, CANT1, CANX, CAPN2, CAPN3, CAPN5, CAPZA2, CARMIL1, CARMIL2, CARTPT
- CASD1, CASP10, CASP12, CASP4, CASP7, CASQ1, CASQ2, CAST, CATSPER1, CATSPER2, CATSPER3, CAV1, CAV2, CAV3, CAVIN1, CAVIN4, CBARP, CBLIF, CBLN1, CBLN2, CBLN3, CBLN4, CBR4, CBY1, CBY2, CCAR1, CCBE1, CCDC107, CCDC110, CCDC125, CCDC126, CCDC127, CCDC134, CCDC136, CCDC14, CCDC146, CCDC148, CCDC149, CCDC152, CCDC154, CCDC157, CCDC158, CCDC170, CCDC18, CCDC180, CCDC186, CCDC25, CCDC33, CCDC34, CCDC39
- CCDC40, CCDC47, CCDC51, CCDC68, CCDC69, CCDC7, CCDC70, CCDC71L, CCDC73, CCDC87, CCDC88A, CCDC88B, CCDC91, CCK, CCL1, CCL11, CCL13, CCL14, CCL15, CCL16, CCL17, CCL18, CCL19, CCL2, CCL20, CCL21, CCL22, CCL24, CCL25, CCL26, CCL27, CCL28, CCL3, CCL3L1, CCL4, CCL4L1, CCL5, CCL7, CCL8, CCN1, CCN2, CCN3, CCN4, CCN5, CCN6, CCNB2, CCNI, CCNI2, CCNJ, CCPG1
- CCR10, CCR5, CCZ1, CD109, CD14, CD164, CD164L2, CD177, CD1A, CD1D, CD1E, CD209, CD22, CD274, CD300A, CD300LD-AS1, CD300LF, CD300LG, CD320, CD36, CD4, CD40, CD40LG, CD44, CD47, CD48, CD55, CD59, CD5L, CD63, CD68, CD74, CD79A, CD79B, CD8A, CD8B, CD93, CD99, CD99L2, CDC123, CDC25A, CDC42, CDC42SE2, CDCA8, CDH1, CDH15, CDH26, CDHR1, CDHR5, CDIPT
- CDK13, CDK15, CDK16, CDK2, CDK5RAP2, CDKAL1, CDNF, CDPF1, CDR1, CDS1, CDS2, CDSN, CEACAM1, CEACAM3, CEACAM5, CEACAM6, CEL, CELA1, CELA2B, CELA3A, CELA3B, CEMIP, CENPF, CENPH, CENPX, CEP112, CEP15, CEP162, CEP290, CEP295, CEP350, CEP57, CEP63, CEP83, CEP85, CEP89, CEPT1, CER1, CERCAM, CERS1, CERS2, CERS3, CERS4, CERS5, CERS6, CERT1, CES1, CES2, CES3, CES4A
- CETP, CFAP20DC, CFAP251, CFAP43, CFAP46, CFAP58, CFB, CFC1, CFD, CFH, CFHR1, CFHR2, CFHR3, CFHR4, CFHR5, CFI, CFP, CFTR, CGA, CGB2, CGB7, CGB8, CGREF1, CH25H, CHAD, CHCHD6, CHCHD7, CHD3, CHEK2, CHGA, CHGB, CHI3L1, CHI3L2, CHIA, CHIC2, CHID1, CHIT1, CHKA, CHMP1A, CHMP1B, CHMP2B, CHMP3, CHMP4A, CHMP4B, CHMP6, CHMP7, CHP1, CHPF, CHPF2, CHRD
- CHRDL1, CHRDL2, CHST1, CHST10, CHST11, CHST12, CHST13, CHST14, CHST15, CHST3, CHST4, CHST6, CHST7, CHST8, CHST9, CHSY1, CHSY3, CHTF8, CHURC1, CIAO2A, CIB1, CILP, CILP2, CIMAP3, CIP2A, CISD2, CKAP4, CKLF, CLASP1, CLASP2, CLCA1, CLCA4, CLCC1, CLCF1, CLCN3, CLCN5, CLCN6, CLEC11A, CLEC14A, CLEC16A, CLEC18A, CLEC19A, CLEC2D, CLEC3A, CLEC3B, CLEC4M, CLGN, CLIC2, CLIC4, CLIC5
- CLINT1, CLIP1, CLIP3, CLN3, CLN5, CLN6, CLN8, CLPS, CLPSL1, CLPSL2, CLPTM1L, CLSPN, CLTA, CLTB, CLTC, CLTCL1, CLTRN, CLU, CLVS1, CLVS2, CMA1, CMPK1, CMTM4, CMTM5, CMTM6, CNBP, CNDP1, CNFN, CNIH1, CNIH2, CNIH3, CNIH4, CNKSR2, CNMD, CNNM1, CNPY2, CNPY3, CNPY4, CNST, CNTLN, CNTN1, CNTN3, CNTNAP2, CNTNAP3B, COA6, COCH, COG1, COG2, COG3, COG4
- COG5, COG6, COG7, COG8, COL10A1, COL11A1, COL11A2, COL12A1, COL13A1, COL14A1, COL15A1, COL16A1, COL17A1, COL18A1, COL19A1, COL1A1, COL1A2, COL20A1, COL25A1, COL26A1, COL2A1, COL3A1, COL4A1, COL4A3, COL4A5, COL4A6, COL5A1, COL5A2, COL6A1, COL6A2, COL6A3, COL7A1, COL8A1, COL8A2, COL9A1, COL9A2, COL9A3, COLEC10, COLEC11, COLEC12, COLGALT1, COLGALT2, COLQ, COMMD1, COMMD9, COMP, COMT, COMTD1, COPA, COPB1
- COPB2, COPE, COPG1, COPG2, COPS4, COPS5, COPZ1, COPZ2, COQ10A, COQ4, COQ6, CORO1A, CORO6, CORO7, COX6B1, CP, CPA1, CPA2, CPA4, CPA5, CPA6, CPAMD8, CPAP, CPB2, CPE, CPEB4, CPED1, CPN1, CPN2, CPSF4L, CPTP, CPVL, CPXM1, CPZ, CR1, CRACD, CRACR2A, CRAT, CRB1, CRB2, CRCT1, CREB3, CREB3L1, CREB3L2, CREB3L3, CREB3L4, CREG1, CRELD1, CRELD2, CRH
- CRHBP, CRIM1, CRIP1, CRIPT, CRIPTO, CRISP2, CRISP3, CRISPLD2, CRLF1, CRLF2, CRP, CRTAC1, CRTAP, CRYL1, CSDE1, CSF2, CSF2RA, CSF2RB, CSF3, CSF3R, CSGALNACT1, CSGALNACT2, CSH1, CSH2, CSHL1, CSMD2, CSN1S1, CSN2, CSN3, CSNK1D, CSNK2B, CSPG5, CST1, CST11, CST2, CST3, CST4, CST5, CST6, CST9, CST9L, CT55, CTAG1B, CTAG2, CTDNEP1, CTF1, CTHRC1, CTIF, CTLA4, CTNNA1
- CTNND2, CTRB1, CTRB2, CTRC, CTRL, CTSA, CTSC, CTSE, CTSG, CTSH, CTSO, CTSW, CTSZ, CTTN, CUBN, CUL3, CUL5, CUL7, CUSTOS, CUTA, CUX1, CUX2, CUZD1, CWF19L1, CX3CL1, CXADR, CXCL1, CXCL10, CXCL11, CXCL12, CXCL13, CXCL14, CXCL16, CXCL17, CXCL2, CXCL3, CXCL5, CXCL6, CXCL8, CXCL9, CXCR4, CXXC4, CYB561, CYB561A3, CYB561D1, CYB561D2, CYB5A, CYB5B, CYB5D1, CYB5D2
- CYB5R1, CYB5R2, CYB5R3, CYB5R4, CYBA, CYBB, CYBC1, CYBRD1, CYFIP2, CYP11A1, CYP11B1, CYP11B2, CYP17A1, CYP19A1, CYP1A1, CYP1A2, CYP1B1, CYP20A1, CYP24A1, CYP26A1, CYP26B1, CYP27A1, CYP27C1, CYP2A13, CYP2A6, CYP2A7, CYP2B6, CYP2C18, CYP2C19, CYP2C8, CYP2C9, CYP2D6, CYP2E1, CYP2J2, CYP2S1, CYP2U1, CYP2W1, CYP39A1, CYP3A4, CYP3A5, CYP3A7, CYP46A1, CYP4A11, CYP4A22, CYP4B1, CYP4F11, CYP4F12, CYP4F2, CYP4F22, CYP4F8
- CYP4V2, CYP4X1, CYP4Z2P, CYP51A1, CYP7B1, CYP8B1, CYREN, CYRIB, CYS1, CYSRT1, CYTH2, D6RG13, D6RG30, DAB2, DAB2IP, DAD1, DAG1, DAPK2, DBH, DBNDD2, DBNL, DCAF10, DCBLD2, DCC, DCD, DCLRE1C, DCN, DCSTAMP, DCT, DCTN2, DCTN4, DCXR, DDHD2, DDOST, DDRGK1, DDX31, DDX54, DEF8, DEFA1B, DEFA3, DEFA5, DEFA6, DEFB1, DEFB103B, DEFB104A, DEFB108B, DEFB109B, DEFB112, DEFB118, DEFB121
- DEFB124, DEFB127, DEFB128, DEFB131A, DEFB132, DEFB4A, DEGS1, DENND11, DENND1A, DENND1B, DENND4B, DENND4C, DENND5A, DENND6A, DENND6B, DEPDC1B, DEPDC5, DERL1, DERL2, DERL3, DERPC, DFFB, DGAT1, DGAT2, DGCR2, DGKH, DGKQ, DHCR24, DHCR7, DHDDS, DHDH, DHFR2, DHH, DHRS1, DHRS11, DHRS12, DHRS13, DHRS3, DHRS7, DHRS9, DHRSX, DHX58, DIAPH2, DIO2, DIO3, DIP2B, DIPK2A, DIRAS1, DIRAS2, DIRAS3
- DISC1, DISP3, DKK1, DKK2, DKK3, DKK4, DKKL1, DLC1, DLEU1, DLG1, DLG4, DLK1, DMBT1, DMKN, DMP1, DMPK, DMTN, DMXL2, DNAH12, DNAH6, DNAJB11, DNAJB12, DNAJB14, DNAJB4, DNAJB5, DNAJB9, DNAJC1, DNAJC10, DNAJC13, DNAJC14, DNAJC16, DNAJC18, DNAJC27, DNAJC28, DNAJC3, DNAJC30, DNAJC5, DNAJC5B, DNAJC8, DNASE1, DNASE1L1, DNASE1L2, DNASE1L3, DNER, DNHD1, DNM1L, DNM2, DNM3, DNMBP, DOC2A
- DOC2B, DOCK4, DOLK, DOLPP1, DOP1A, DOP1B, DPAGT1, DPEP2, DPEP3, DPH3, DPH5, DPM1, DPM2, DPM3, DPP4, DPP6, DPP7, DPT, DPY30, DPYSL3, DRAM2, DRAXIN, DRD1, DRD2, DSC2, DSCR10, DSE, DSEL, DST, DTD2, DTNBP1, DTX3, DTX3L, DUOX1, DUOX2, DUS2, DUSP10, DUSP13A, DUSP13B, DUSP26, DUSP6, DUSP9, DUX4, DVL1, DVL2, DYM, DYNC1I1, DYNC1I2, DYNC2H1, DYNLT3
- DYSF, DZIP3, E3W994, E5RFP2, E5RGY0, E5RH50, E5RH77, E5RHK4, E5RI99, E7EMM1, E7ENF1, E7EPC8, E7ERI8, E7ESJ3, E7ET55, E7EUF1, E7EUY1, E7EVJ5, E7EW49, E9PCH5, E9PCP0, E9PDE4, E9PEH6, E9PF42, E9PG08, E9PG40, E9PGE5, E9PGZ4, E9PH60, E9PJ95, E9PJN9, E9PK61, E9PKP3, E9PKU7, E9PLT1, E9PP00, E9PP81, E9PPU1, E9PQD7, E9PSI1, EAPP, EBAG9, EBI3, EBP, EBPL, ECE1, ECE2, ECM1, ECM2, ECPAS
- ECRG4, EDA, EDA2R, EDDM3B, EDEM1, EDEM2, EDEM3, EDIL3, EDN1, EDN2, EDN3, EDRF1, EEA1, EEF1AKMT3, EEF1AKMT4-ECE2, EEF1B2, EEF1D, EEF1G, EEIG1, EFCAB14, EFEMP1, EFEMP2, EFHD1, EFNA1, EFNA4, EGFL6, EGFL7, EGFL8, EGFLAM, EGFR, EGLN1, EGLN2, EGLN3, EHD1, EHD2, EHD3, EHD4, EHF, EI24, EIF2AK3, EIF2S2, EIF3L, EIF4EBP1, EIF4EBP2, EIF4EBP3, EIF5A, ELANE, ELAPOR2, ELAVL2, ELF3
- ELF5, ELFN2, ELK1, ELMO2, ELN, ELOVL1, ELOVL2, ELOVL3, ELOVL4, ELOVL5, ELOVL6, ELOVL7, ELSPBP1, EMC1, EMC10, EMC2, EMC3, EMC4, EMC6, EMC7, EMC8, EMC9, EMCN, EMD, EMID1, EMILIN1, EMILIN2, EMILIN3, EMP2, ENAM, ENDOD1, ENDOU, ENOX2, ENPEP, ENPP2, ENPP5, ENPP6, ENPP7, ENTPD4, ENTPD5, ENTPD6, ENTPD7, ENTR1, ENTREP1, EOGT, EPHA10, EPHA2, EPHA3, EPHA4, EPHA5
- EPHA7, EPHA8, EPHB1, EPHX1, EPHX4, EPM2A, EPN1, EPN3, EPO, EPOR, EPPIN, EPS8, EPYC, ERAP1, ERAP2, ERBB2, ERBB3, ERC1, ERCC6L2, EREG, ERFE, ERG28, ERGIC1, ERGIC3, ERI2, ERI3, ERICH5, ERLEC1, ERLIN1, ERLIN2, ERN1, ERO1A, ERO1B, ERP27, ERP29, ERP44, ESCO2, ESD, ESM1, ESYT1, ESYT2, ESYT3, ETFBKMT, ETFDH, EVA1C, EVI5, EWSR1, EXD2, EXOC3L1, EXOC8
- EXPH5, EXT1, EXT2, EXTL1, EXTL2, EXTL3, EYA2, EYS, EZR, F10, F11, F12, F13B, F1T0I1, F2, F2R, F2RL1, F2RL2, F2Z2U4, F3, F5, F5GXK4, F5GXQ0, F5GXY7, F5GYE8, F5GYY5, F5GZ28, F5GZA9, F5H1N7, F5H324, F5H3L1, F5H3Q5, F5H3S6, F5H4M7, F5H6A5, F5H6I3, F5H6I7, F5H6X6, F5H7Q8, F5H7T0, F5H7W8, F6RJM5, F6SFB5, F6UJY1, F7, F8, F8VSL7, F8VYN8, F8W6M3, F8W785
- F8W7C6, F8W7F7, F8W7T7, F8W816, F8WAQ1, F8WBZ3, F9, FA2H, FAAH, FAAH2, FABP3, FABP4, FADS1, FADS2, FADS3, FAF1, FAF2, FAIM, FAM114A1, FAM114A2, FAM131A, FAM149A, FAM163A, FAM163B, FAM171A2, FAM174A, FAM177A1, FAM178B, FAM184A, FAM185A, FAM187B, FAM199X, FAM209A, FAM20A, FAM20B, FAM20C, FAM210A, FAM215A, FAM219A, FAM219B, FAM221B, FAM229B, FAM234B, FAM241A, FAM24B, FAM25C, FAM3A, FAM3B, FAM3C, FAM3D
- FAM72A, FAM72B, FAM78A, FAM78B, FAM81A, FAM81B, FAM83C, FAM89A, FAM89B, FAM8A1, FAM91A1, FAP, FAR2, FAS, FASLG, FASN, FATE1, FAU, FAXDC2, FBLN1, FBLN2, FBLN5, FBLN7, FBN1, FBN2, FBN3, FBXL14, FBXL8, FBXO10, FBXO15, FBXO31, FBXW12, FBXW4, FBXW7, FBXW8, FCAMR, FCAR, FCER2, FCGBP, FCGR2B, FCGR3A, FCHO1, FCHO2, FCHSD1, FCHSD2, FCN1, FCN2, FCN3, FCRL1, FCRL2
- FCRL5, FDCSP, FDFT1, FDPS, FDXR, FEM1A, FES, FETUB, FEZ1, FEZ2, FGA, FGB, FGD1, FGD2, FGD3, FGD4, FGD5, FGD6, FGF1, FGF10, FGF17, FGF18, FGF19, FGF20, FGF21, FGF23, FGF3, FGF4, FGF5, FGF6, FGF7, FGF8, FGF9, FGFBP1, FGFBP2, FGFR1, FGFR1OP2, FGFR2, FGFR3, FGFR4, FGFRL1, FGG, FGL1, FGL2, FHL1, FHL2, FHL3, FICD, FIG4, FITM1
- FITM2, FJX1, FKBP10, FKBP11, FKBP14, FKBP15, FKBP1A, FKBP2, FKBP7, FKBP8, FKBP9, FKBP9P1, FKRP, FKTN, FLCN, FLNB, FLOT1, FLOT2, FLRT1, FLT1, FLT3, FLT3LG, FMN2, FMNL1, FMNL2, FMNL3, FMO1, FMO2, FMO3, FMO5, FMOD, FN1, FNBP1L, FNDC3A, FNDC3B, FNDC4, FNDC5, FOLR1, FOXRED2, FPR1, FRAS1, FREM1, FRMD3, FRMD4A, FRMPD2, FRZB, FSAF1, FSHB, FSIP2, FST
- FSTL1, FSTL3, FSTL4, FSTL5, FTCD, FUOM, FURIN, FUT1, FUT10, FUT11, FUT2, FUT3, FUT4, FUT7, FUT8, FUT9, FXYD6, FYCO1, FYN, FZD1, FZD7, FZD8, FZD9, G0XQ39, G3V0E5, G3V0F4, G3V121, G3V174, G3V1B9, G3V1C5, G3V1J9, G3V1K2, G3V1M0, G3V1M2, G3V207, G3V302, G3XA83, G3XA84, G3XAA5, G3XAA7, G3XAE9, G5E950, G5E994, G5E9D8, G5E9L0, G5E9L6, G5E9V4, G5E9X2, G5EA44, G6PC1
- G6PD, GAA, GABARAP, GABARAPL1, GABARAPL2, GABBR1, GABRA2, GAD2, GAK, GAL, GAL3ST1, GAL3ST2, GAL3ST4, GALC, GALK1, GALNT1, GALNT10, GALNT11, GALNT12, GALNT13, GALNT14, GALNT15, GALNT16, GALNT18, GALNT2, GALNT3, GALNT4, GALNT5, GALNT6, GALNT7, GALNT8, GALNT9, GALNTL5, GALP, GALT, GANAB, GAS6, GAS8, GASK1B, GAST, GATAD1, GATC, GBA2, GBE1, GBF1, GBP1, GBP2, GBP5, GC, GCC1
- GCC2, GCG, GCGR, GCH1, GCHFR, GCK, GCNT1, GCNT2, GCNT3, GDAP2, GDF10, GDF11, GDF15, GDF2, GDF3, GDF5, GDF6, GDF9, GDNF, GDPD3, GDPD5, GEMIN8, GFOD1, GFRA1, GFRA2, GFRA3, GFRA4, GGA1, GGA2, GGA3, GGCX, GGH, GGNBP2, GGT5, GGT6, GGT7, GGTLC1, GH1, GH2, GHDC, GHR, GHRH, GHRHR, GHRL, GIGYF2, GIMAP1, GIP, GIPC1, GIPC3, GIPR
- GJA1, GKAP1, GKN2, GLA, GLB1, GLB1L, GLB1L2, GLCE, GLG1, GLIPR1L2, GLIPR2, GLIS3, GLMP, GLT1D1, GLT8D1, GLT8D2, GLYCTK, GLYR1, GM2A, GNAI1, GNAI3, GNAZ, GNB1, GNB3, GNG2, GNLY, GNPDA1, GNPDA2, GNPNAT1, GNPTAB, GNPTG, GNRH1, GNRH2, GNS, GOLGA1, GOLGA2, GOLGA3, GOLGA4, GOLGA5, GOLGA6A, GOLGA6L2, GOLGA6L9, GOLGA7, GOLGA8A, GOLGA8B, GOLGA8F, GOLGA8G, GOLGB1, GOLIM4, GOLM1
- GOLM2, GOLPH3, GOLPH3L, GOLT1A, GOLT1B, GON7, GOPC, GORAB, GORASP1, GORASP2, GOSR1, GOSR2, GOT1L1, GP6, GPAA1, GPANK1, GPAT3, GPAT4, GPATCH4, GPC1, GPC6, GPHA2, GPHB5, GPIHBP1, GPLD1, GPR107, GPR108, GPR135, GPR143, GPR15, GPR161, GPR37, GPR61, GPR89A, GPR89B, GPSM1, GPX2, GPX3, GPX4, GPX7, GRAMD1B, GRAMD2B, GRAP2, GRB14, GRB2, GREM1, GREM2, GRHL1, GRHL3, GRIA1
- GRIN1, GRIN3A, GRIP1, GRIP2, GRIPAP1, GRM4, GRM6, GRN, GRP, GRWD1, GSAP, GSG1, GSKIP, GSN, GSTA4, GSTM1, GSTM2, GSTM4, GSTM5, GSTT1, GTDC1, GTF2H2C, GTPBP1, GTPBP4, GUCA1A, GUCA2A, GUCA2B, GUSB, GXYLT1, GXYLT2, GYG1, GYG2, GZMA, GZMB, GZMH, GZMK, GZMM, H0Y7P7, H0YB70, H0YC01, H0YIS1, H0YKT4, H0YNH6, H1-0, H1-10-AS1, H3BMF4, H3BN98, H3BND4, H3BQN8, H3BRL8
- H3BUN6, H6PD, H7BY63, H7BZJ3, H7C5G9, HABP2, HACD1, HACD2, HACD3, HACD4, HACE1, HADHB, HAMP, HAPLN1, HAPLN2, HAPLN3, HARS2, HAS1, HAS2, HAS3, HAUS3, HAX1, HBEGF, HCFC1R1, HCRT, HDAC3, HDAC5, HDHD5, HECTD4, HECW2, HELLS, HEPACAM2, HERC1, HERPUD1, HERPUD2, HEXA, HEXB, HEXD, HFE, HFM1, HGD, HGF, HGFAC, HGS, HHAT, HHATL, HHIP, HHLA2, HID1, HILPDA
- HIP1, HIP1R, HLA-A, HLA-B, HLA-C, HLA-DMB, HLA-DPA1, HLA-DPB1, HLA-DQA1, HLA-DQA2, HLA-DQB1, HLA-DQB2, HLA-DRA, HLA-DRB1, HLA-DRB3, HLA-DRB4, HLA-DRB5, HLA-E, HLA-F, HLA-G, HLA-H, HM13, HMCN1, HMGCLL1, HMGCR, HMOX1, HMOX2, HNMT, HNRNPLL, HOOK1, HOOK2, HOOK3, HOPX, HOXB6, HP, HPD, HPN, HPS1, HPS3, HPS4, HPSE, HPX, HRAS, HRC, HRG, HRK, HS1BP3, HS2ST1, HS3ST1, HS3ST2
- HS3ST3A1, HS3ST3B1, HS6ST2, HSD11B1, HSD11B1L, HSD11B2, HSD17B1, HSD17B11, HSD17B12, HSD17B13, HSD17B14, HSD17B2, HSD17B3, HSD17B6, HSD17B7, HSD17B8, HSD3B1, HSD3B2, HSD3B7, HSDL1, HSDL2, HSP90B1, HSP90B2P, HSPA12A, HSPA13, HSPA1A, HSPA1B, HSPA5, HSPD1, HSPG2, HTN1, HTN3, HTRA1, HTRA2, HTRA3, HTRA4, HTT, HYAL1, HYAL2, HYAL3, HYI, HYOU1, I3L3R8, I3NI02, IAPP, ICA1, ICA1L, ICAM4, ICAM5, ICMT
- ICOS, ID1, IDS, IER3, IER3IP1, IFI27, IFIT2, IFITM3, IFNA10, IFNA13, IFNA14, IFNA16, IFNA17, IFNA2, IFNA21, IFNA4, IFNA5, IFNA6, IFNA7, IFNA8, IFNAR2, IFNB1, IFNE, IFNG, IFNGR2, IFNL1, IFNL2, IFNL3, IFNLR1, IFNW1, IFT172, IFT20, IFT22, IFT27, IFT46, IFT57, IFT74, IGDCC3, IGF1, IGF2, IGF2R, IGFALS, IGFBP1, IGFBP2, IGFBP3, IGFBP4, IGFBP5, IGFBP6, IGFBP7, IGFL1
- IGFL2, IGFL3, IGIP, IGLL1, IGSF10, IGSF21, IHH, IKBIP, IL10, IL11, IL12A, IL12B, IL12RB1, IL13, IL13RA1, IL15, IL15RA, IL16, IL17A, IL17B, IL17F, IL17RB, IL17RD, IL17RE, IL18, IL18BP, IL19, IL1A, IL1B, IL1F10, IL1RAP, IL1RL1, IL2, IL20, IL20RB, IL21, IL22, IL22RA2, IL24, IL25, IL26, IL27, IL3, IL32, IL34, IL36B, IL36G, IL36RN, IL37, IL3RA
- IL4, IL4R, IL5, IL5RA, IL6, IL6R, IL6ST, IL7, IL9, IL9R, ILDR1, ILDR2, ILVBL, IMPG1, INF2, ING1, ING2, ING5, INHA, INHBA, INHBB, INHBC, INHBE, INMT, INPP5B, INPP5E, INPP5F, INPP5K, INPPL1, INS, INS-IGF2, INSIG1, INSIG2, INSL3, INSL5, INSL6, INTS13, INTS7, IQCF1, IQCH, IRAG1, IRAG2, IRGM, IRX1, IRX2-DT, ISCA1, ISLR, ISM2, ISOC1, IST1
- ITCH, ITFG1, ITFG2, ITGA7, ITGA8, ITGB1, ITGB3, ITGB4, ITIH1, ITIH2, ITIH3, ITIH4, ITIH5, ITIH6, ITLN1, ITLN2, ITM2A, ITM2B, ITM2C, ITPR1, ITPR2, ITPR3, ITPRID2, ITPRIP, IYD, IZUMO2, J3KN39, J3KNC5, J3KNC9, J3KNI1, J3KNY1, J3KP27, J3KPC0, J3KPS0, J3KQN4, J3KTE4, J3QL63, J3QQT2, J3QR09, J3QSU6, J3QW43, JAG1, JAGN1, JAKMIP1, JAKMIP2, JAM3, JCHAIN, JHY, JKAMP, JMJD7
- JPH1, JPH2, JPH3, JSRP1, JTB, K7EJQ7, K7ELC2, K7ELL7, K7ENM8, K7EPW3, K7ES61, K7ESG0, KAAG1, KCNA1, KCNC2, KCND2, KCNF1, KCNG3, KCNH1, KCNIP3, KCNIP4, KCNJ5-AS1, KCNQ1, KCNQ2, KCNRG, KCNS2, KCNS3, KCT2, KCTD15, KCTD20, KCTD6, KDELR1, KDELR2, KDELR3, KDR, KDSR, KERA, KIAA0087, KIAA0319, KIAA0319L, KIAA2013, KIDINS220, KIF13A, KIF15, KIF16B, KIF1B, KIF1C, KIF20A, KIF20B, KIF23
- KIFAP3, KIR2DL1, KIR2DL2, KIR2DL4, KIRREL2, KISS1, KITLG, KL, KLF5, KLF7, KLHL11, KLHL12, KLHL14, KLHL20, KLHL22, KLHL41, KLK1, KLK10, KLK11, KLK13, KLK15, KLK2, KLK3, KLK4, KLK5, KLK6, KLK7, KLK8, KLK9, KLKB1, KLRD1, KMO, KMT2E, KNG1, KNL1, KNSTRN, KPLCE, KPNB1, KRAS, KRBA2, KRBOX4, KRT1, KRT10, KRT2, KRT23, KRT24, KRT3, KRT5, KRT77, KRT9
- KRTAP1-1, KRTAP1-5, KRTAP10-10, KRTAP10-11, KRTAP10-7, KRTAP10-8, KRTAP11-1, KRTAP12-2, KRTAP13-1, KRTAP13-4, KRTAP15-1, KRTAP17-1, KRTAP19-2, KRTAP19-3, KRTAP19-4, KRTAP19-5, KRTAP21-2, KRTAP23-1, KRTAP26-1, KRTAP3-2, KRTAP3-3, KRTAP4-2, KRTAP4-5, KRTAP4-7, KRTAP5-1, KRTAP5-2, KRTAP5-4, KRTAP5-6, KRTAP5-9, KRTAP6-1, KRTAP6-2, KRTAP8-1, KRTAP9-2, KRTAP9-3, KRTAP9-4, KRTAP9-8, KRTAP9-9, KRTCAP2, KSR1, KTN1, L1RE1, L1TD1, LACRT, LACTB2, LAIR2, LALBA, LAMA1, LAMA2, LAMA3, LAMA4
- LAMA5, LAMB1, LAMB3, LAMB4, LAMC1, LAMC2, LAMC3, LAMP1, LAMP2, LAMP3, LAMTOR1, LAMTOR2, LAMTOR3, LAMTOR4, LAPTM4A, LAPTM4B, LARGE1, LARGE2, LARP1, LARS1, LAS2, LAT, LAT2, LAX1, LAYN, LBP, LBR, LCA5L, LCAT, LCE1A, LCE1B, LCE1C, LCE1D, LCE1E, LCE1F, LCE2A, LCE2B, LCE2C, LCE2D, LCE3A, LCE3B, LCE3C, LCE3D, LCE3E, LCE4A, LCE5A, LCK, LCLAT1, LCN1, LCN15
- LCN1P1, LCN2, LDLR, LDLRAD1, LDLRAP1, LDOC1, LEFTY1, LEFTY2, LEG1, LELP1, LEMD1, LEMD2, LENG8, LEP, LEPROT, LEPROTL1, LETM1, LFNG, LGALS13, LGALS14, LGALS3, LGALS3BP, LGALS9, LGALS9B, LGALS9C, LGI1, LGMN, LGR5, LGR6, LHB, LHFPL4, LIF, LIFR, LIG1, LILRA3, LIMK1, LIMK2, LIMS2, LIN28A, LIN37, LINC00311, LINC00518, LINC01555, LINC01565, LINC01600, LINS1, LIPA, LIPC, LIPE, LIPF
- LIPG, LIPH, LITAF, LLCFC1, LLGL1, LMAN1, LMAN1L, LMAN2, LMAN2L, LMBRD1, LMF1, LMF2, LMO4, LMO7, LMTK2, LMX1A, LNPK, LNX1, LORICRIN, LOX, LOXHD1, LOXL1, LOXL2, LOXL3, LOXL4, LPA, LPAL2, LPAR1, LPAR2, LPCAT1, LPCAT2, LPCAT4, LPGAT1, LPIN2, LPO, LRAT, LRBA, LRG1, LRIG1, LRIG2, LRIG3, LRP1, LRP2, LRP6, LRPAP1, LRRC23, LRRC27, LRRC28, LRRC4, LRRC4B
- LRRC59, LRRC61, LRRC8C, LRRCC1, LRRFIP2, LRRIQ1, LRRK2, LRRN2, LRRN4CL, LRRTM1, LSAMP, LSG1, LST1, LTA, LTBP1, LTBP2, LTBP3, LTBR, LTC4S, LTF, LTK, LTV1, LUM, LVRN, LY6G6C, LY6G6D, LY86, LY96, LYG1, LYG2, LYL1, LYN, LYNX1, LYPD1, LYPD3, LYPD4, LYPD6, LYRM7, LYSMD3, LYZ, LYZL1, LYZL2, LYZL4, LZTR1, M0QX28, M0QXB4, M0QZ36, M0R026, M0R210, M6PR
- MAB21L4, MACF1, MACO1, MACROD2, MADCAM1, MAFB, MAG, MAGEA3, MAGEC3, MAGEL2, MAGI2, MAGT1, MAIP1, MAL, MALL, MALT1, MAMDC2, MAN1A1, MAN1A2, MAN1B1, MAN1C1, MAN2A1, MAN2A2, MAN2B2, MANEA, MANEAL, MANF, MANSC1, MAP1LC3A, MAP1LC3B, MAP1LC3C, MAP2K1, MAP2K2, MAP2K5, MAP2K7, MAP3K6, MAP3K7CL, MAPK1, MAPK15, MAPK8IP1, MAPK8IP3, MAPKAP1, MARCHF1, MARCHF2, MARCHF3, MARCHF4, MARCHF5, MARCHF6, MARCHF8, MARCHF9